A drug

## Properties
* Formula: C27H29NO10. C6H8O7
* Exact mass: 719.2061
* Mol weight: 719.64

## Efficacy
* Antineoplastic, Topoisomerase II inhibitor

## Targets
* TOP2

## Interactions
* Drug interaction

## Class
* Antineoplastic
* DG01682  Anthracycline antineoplastic
* DG01529  Topoisomerase inhibitor
* DG01527  Topoisomerase II inhibitor

Name of this drug: Daunorubicin citrate
KEGG drug D10787
Also called: Daunoxome (TN)

## Classification
* Anatomical Therapeutic Chemical (ATC) classification > L ANTINEOPLASTIC AND IMMUNOMODULATING AGENTS > L01 ANTINEOPLASTIC AGENTS > L01D CYTOTOXIC ANTIBIOTICS AND RELATED SUBSTANCES > L01DB Anthracyclines and related substances > L01DB02 Daunorubicin
* Drug groups > Antineoplastic > DG01682  Anthracycline antineoplastic > DG00697  Daunorubicin
* Drug groups > Antineoplastic > DG01529  Topoisomerase inhibitor > DG01527  Topoisomerase II inhibitor > DG00697  Daunorubicin
* Target-based classification of drugs > Enzymes > Isomerases (EC5) > DNA topoisomerase > TOP2

## Comment
* Treatment of advanced HIV-associated Kaposi's sarcoma
* ATC code: L01DB02
* Chemical structure group: DG00697
* Product (DG00697): D01264<JP/US>

## Cross-references
* CAS: 371770-68-2
* PubChem: 313046645
